benzyloxycarbonyl-isoleucyl-glutamyl-threonyl-aspartic acid fluoromethyl ketone
Cricetulus griseus, Comparative Toxicogenomics Database, MeSH C403753

Interactions in context:
- benzyloxycarbonyl-isoleucyl-glutamyl-threonyl-aspartic acid fluoromethyl ketone inhibits the reaction [Acrolein results in increased activity of CASP9 protein] (PMID 17320762)
- benzyloxycarbonyl-isoleucyl-glutamyl-threonyl-aspartic acid fluoromethyl ketone inhibits the reaction [Acrolein results in increased cleavage of PARP1 protein] (PMID 17320762)
